# spoIVCA

Organism: Bacillus subtilis 168
Source: DBTBS 4.1

Genes
Genes Synonyms Direction Genome position Function COG ID
spoIVCA cisA - 2653371..2654873 COG1961L

Operon evidence: Genome analysis
Reference: Sato T, et al. (1990)

Promoters

Binding factor Regulation Location Absolute position Binding seq.(cis-element) Experimental evidence
SigE Promoter -44:+6 2654979..2655028 AAAATCTCCTCATTTGGACAAACAGCTGTTACATAGCATTACCCAAGGGG Sato T, et al. (1994): PE S1
SpoIIID Positive -47:-12 2654997..2655030 TTAAAATCTCCTCATTTGGACAAACAGCTGTTAC Halberg R, et al. (1994): FT RO
Eichenberger P, et al. (2004): GS AR
SpoIIID Positive +137:+154 2654831..2654848 CGACCGAGGAACAAGCGA Halberg R, et al. (1994): FT RO
Eichenberger P, et al. (2004): GS AR

Terminator

Terminator sequence Absolute position Position from stop codon Free energy [kcal/mol] Downstream of
AAAGAGGGGTGTATGCACCCCCCTTTTGTAATTACAAT
     >>>>>>    <<<<<<
2653352..2653367
4..19
-11.8
spoIVCA
